Caption: The SREBP pathway. Scheme of the mammalian SREBP pathway [adapted from ()]. With sufficient sterol, the SREBP-SCAP complex is retained at the ER membrane due to SCAP interacting with Insig; when sterol levels decrease, the SREBP-SCAP complex is transported to the Golgi apparatus. In the Golgi apparatus, SREBP undergoes two sequential proteolytic cleavages by S1P and S2P. First, S1P (subtilisin-related serine protease) cleaves SREBP at the hydrophilic loop projected into the lumen of the Golgi apparatus, and then S2P (metallopeptidase) cuts SREBP within the first TM segment. This releases the N-terminal domain of SREBP (the activated transcription factor), which travels to the nucleus to regulate gene transcription of target genes, including genes required for the synthesis and uptake of sterols and other lipids. bHLH-ZIP represents the N-terminal domain of SREBP, containing the bHLH leucine zipper motif, and SRE denotes the sterol regulatory element. The illustrated S2P membrane topology was based on the results of Zelenski et al. (), and conserved residues in the motifs HEIGH and LDG involved in the coordination of the zinc atom are shown.
Paper: Metallopeptidase Stp1 activates the transcription factor Sre1 in the carotenogenic yeast Xanthophyllomyces dendrorhous. Melissa Gómez, et al. J Lipid Res. 2020 Feb;61(2):229-243. PMC6997601, F1
Pathway figure: SREBP pathway
